MNXR168566: reaction in the MetaNetX namespace

Reaction: a fatty acid (MNXM1371144) + a 1-acylglycerol (MNXM733609) = a 1,2-diacylglycerol (MNXM738568) + H2O (WATER)
Not balanced or not checked.
Compounds:
- a fatty acid (MNXM1371144; chebi:28868), CO2*, charge -1, SMILES [*]C(=O)[O-]
- a 1-acylglycerol (MNXM733609; chebi:35759), C4H7O4*, charge 0, SMILES [*]C(=O)OCC(O)CO
- a 1,2-diacylglycerol (MNXM738568; chebi:49172), C5H6O5*2, charge 0, SMILES [*]C(=O)OCC(CO)OC([*])=O
- H2O (WATER; mnx:WATER), H2O, charge 0, SMILES [H]O[H]

The same reaction in each source database:
- Rhea 44712: a 1,2-diacylglycerol + H2O = a 1-acylglycerol + a fatty acid + H(+)
